Reaction: 2 H2O + O2 + 2 Leukotriene A4 <-> Lipoxin (SABIO-RK)

Homo sapiens: arachidonate 12-lipoxygenase (EC 1.13.11.31).
  - Leukotriene A4 + O2 + H2O => Lipoxin; rate law Michaelis-Menten; recombinant; pH 7.4, 37 °C; Vmax 4.083e-07 ± 4.167e-08 mol s^-1 g^-1, concentration(unknown compound) 0.025 mg/ml, Km(Leukotriene A4) 7.9e-06 ± 8e-07 M, concentration(Leukotriene A4) 4e-06 to 6.5e-05 M